Caption: A simplified flowchart illustrating the biosynthetic pathway of pigments. In this diagram, purple boxes highlight essential precursor compounds, whereas blue boxes represent various types of pigments. Ru5P, ribulose 5‐phosphate; 3PG, 3‐phosphoglycerate; PEP, phosphoenolpyruvate; L‐DOPA, 3,4‐dihydroxy‐L‐phenylalanine; OSB, o‐succinylbenzoate; DMAPP, dimethylallyl diphosphate; IPP, isopentenyl diphosphate; Acetyl‐CoA, Acetyl coenzyme A; ALA, 5‐aminolevulinic acid
Paper: Natural pigments derived from plants and microorganisms: classification, biosynthesis, and applications. Qian Tang, et al. Plant Biotechnol J. 2025 Feb;23(2). PMC11772333, F2
Pathway figure: Simplified flowchart illustrating the biosynthetic pathway of pigments
